Pathway figure: All phospholipid subclasses are derived from phosphatidic acid via a variety of synthetic pathways
Paper: Neuronal Lipid Metabolism: Multiple Pathways Driving Functional Outcomes in Health and Disease. Timothy J. Tracey, et al. Front Mol Neurosci. 2018;11:10. PMC5787076, F3

Caption: All phospholipid subclasses are derived from phosphatidic acid via a variety of synthetic pathways. Phosphatidylcholine is synthesized via two pathways. The major pathway is the Kennedy pathway and involves the addition of CDP-choline to the phosphatidic acid derivative diacylglycerol. Phosphatidylcholine can also be synthesized through the action of phosphatidylethanolamine N-methyltransferase (PEMT), which converts phosphatidylethanolamine to phosphatidylcholine. Phosphatidylethanolamine is also synthesized via the Kennedy pathway, where the multifunctional enzymes catalyze the addition of CDP-ethanolamine to diacylglycerol. Phosphatidylethanolamine can also be synthesized by phosphatidylserine decarboxylase. Phosphatidylserine is synthesized from CDP-diacylglycerol, phosphatidylcholine, and phosphatidylethanolamine via phosphatidylserine synthase. Phosphatidylinositol is derived from the CDP-diacylglycerol by phosphatidylinositol synthase. Phosphatidylglycerol is synthesized from CDP-diacylglycerol via a multistep process involving phosphatidylglycerol phosphate synthase, and phosphatidylglycerol phosphate phosphatase. Cardiolipin can then be synthesized from phosphatidylglycerol via cardiolipin synthase.
